BMP2-WNT4-FOXO1 pathway in primary endometrial stromal cell differentiation
Organism: Homo sapiens. WikiPathways WP3876.
Classified as: stromal cell; Wnt signaling pathway

This pathway is based on figure 6 from Li et al. BMP2 is activated by cAMP which promotes WNT4 expression in Human Primary Endometrial Stromal Cells (HPESCs) through SMAD1/5/8. WNT4 then induces FOXO1 function through B-Catenin which indirectly stimulates HPESC differentiation. DKKs and SFRPs are activated by BMP2 inhibit WNT4 and stop downstream signaling.

Proteins on this pathway have targeted assays available via the CPTAC Assay Portal

How the pathway is wired:
- cAMP leads to BMP2
- BMP2 leads to (SFRPs (SFRP1), DKKs (DKK1))
- BMP2 leads to WNT4 (promoted by SMAD-mediated signaling (SMAD8 (SMAD9), SMAD5, SMAD1))
- (SFRPs (SFRP1), DKKs (DKK1)) inhibits WNT4
- WNT4 leads to FOXO1 (catalysed by B-Catenin (CTNNB1))
- FOXO1 leads to WNT4
- FOXO1 leads to FOXO1 Targets (DCN, SST, BCL2L11, LEFTY2)
- FOXO1 Targets (DCN, SST, BCL2L11, LEFTY2) leads to [Differentiation of Human Endometrial Stromal Cells]

Members (13): SFRP1, DCN, SMAD9, BMP2, DKK1, SST, BCL2L11, CTNNB1, WNT4, SMAD5, FOXO1, LEFTY2, SMAD1

Compounds: cAMP (HMDB0000058)

Linked pathways: Differentiation of Human Endometrial Stromal Cells
Notes on components:
- SFRPs (SFRP1): Protein Family
- DKKs (DKK1): Protein Family
References:
- Li Q et al. (2013) WNT4 acts downstream of BMP2 and functions via β-catenin signaling pathway to regulate human endometrial stromal celldifferentiation. Endocrinology. PMID 23142810